Reactions and enzymes of one metabolic pathway
- oxalate decarboxylase (EC 4.1.1.2) [Bacillus subtilis subsp. subtilis str. 168 oxdC, oxdD]: oxalate = formate + CO2
   note: natural substrates
   ids: KEGG R00522; MetaCyc OXALATE-DECARBOXYLASE-RXN; SABIO-RK 941; BRENDA BR280
Gene names in square brackets are Swiss-Prot proteins with that EC number.

Pathway: oxalate degradation V (MetaCyc pathway; reactions matched in BKMS-react)